Caption: Graphical summary of the sCD83-induced regulatory mechanism. (Upper side) Binding of LPS to the TLR4/MD-2 complex results in the activation of the MyD88 signaling cascade, the translocation of NFκB into the nucleus, and the subsequent expression of pro-inflammatory cytokines. Concomitantly, TLR4 stimulation leads to activation-induced Zn2+ influx into the cytosol, a crucial event for the dissociation of NFκB from its inhibitor, thus facilitating its translocation into the nucleus. Moreover, Zn2+ potently inhibited the TRIF-mediated anti-inflammatory signaling pathway by blocking the IRF3 activity. (Lower side) In sharp contrast, the binding of sCD83 to the TLR4/MD-2 complex fosters the resolution of inflammation in a TRIF-dependent manner. In addition, sCD83 strongly induces the expression of MTs, which bind free Zn2+, thereby promoting the translocation of IRF3 into the nucleus and the subsequent induction of type I IFN. Type I IFNs are potent inducers of IDO and TGF, both shown to be crucial for the sCD83-induced differentiation of Tregs and the long term-resolution of inflammation. Herein IDO converts the amino acid tryptophan (Trp), which is indispensable for effector T cell proliferation and survival, into Kynurenine (Kyn), a potent inducer of Tregs via the Ahr pathway. In addition, type I IFNs further boost the expression of MTs and thus stabilize the TRIF-associated resolving pathway over the pro-inflammatory MyD88 cascade.
Paper: The soluble CD83 protein prevents bone destruction by inhibiting the formation of osteoclasts and inducing resolution of inflammation in arthritis. Dmytro Royzman, et al. Front Immunol. 2022;13:936995. PMC9393726, F6
Pathway figure: Soluble CD83 protein prevents bone destruction by inhibiting the formation of osteoclasts and inducing resolution of inflammation in arthritis
